Regulon: Zur regulon
Species: Reinekea sp. MED297
Database: RegPrecise 3
Biological process: Zinc homeostasis
Effector: Zinc ion, (Zn2+)
Regulator family: FUR
Regulator locus tag: MED297_11305, MED297_00400
Regulog: Zur - Oceanospirillales/Alteromonadales
Regulator type: Transcription factor
Regulation mode: repressor
Size: 7 genes in 3 operons
Method: comparative genomics reconstruction; positions are relative to the first gene's start codon

Regulated operons:
Operon znuA
  Site: GTTATGATACATCATATCATTTA at -61 (score 5.6)
  znuA (MED297_11280): Zinc ABC transporter, periplasmic-binding protein ZnuA
Operon zur2
  Site: TTAATGATATATCATATCATTTA at -77 (score 5.9)
  zur2 (MED297_00400): Zinc uptake regulation protein paralog
Operon znuC-znuB-yciC-PF08856-zur
  Sites: TAAATGATATGATGTATCATAAC at -124 (score 5.4); GATATGATGTATCATAACAAATA at -119 (score 5.2)
  znuC (MED297_11285): Zinc ABC transporter, ATP-binding protein ZnuC
  znuB (MED297_11290): Zinc ABC transporter, inner membrane permease protein ZnuB
  yciC (MED297_11295): Putative metal chaperone, GTPase of COG0523 family
  PF08856 (MED297_11300): hypothetical protein
  zur (MED297_11305): Zinc uptake regulation protein ZUR
